CBX3 (Homo sapiens): relations recorded in Comparative Toxicogenomics Database
Pathway Commons computed the links between genes from records about chemicals. Many just mean that two genes share a chemical or a treatment in the cited papers.

CBX3 has its state changed by ADIPOQ [PMID 19081562, 27156127]; AKR1C3 [PMID 19010312, 20036328, 27156127]; BMP15 [PMID 22366471, 27156127]; BMP2 [PMID 23313114, 27156127]; CGA [PMID 19501113, 20378682, 22451503, 27156127]; CGB3 [PMID 8263139, 18191855, 19368227, 20130263, 22429990, 22461451 and 2 more]; CGB5 [PMID 8263139, 18191855, 19368227, 20130263, 22429990, 22461451 and 2 more]; CGB8 [PMID 8263139, 18191855, 19368227, 20130263, 22429990, 22461451 and 2 more]; COMT [PMID 15288375, 27156127]; CYP19A1 [PMID 9435150, 16024248, 16030167, 16054388, 16569475, 21259292 and 4 more]; CYP1A1 [PMID 27156127, 31374317]; CYP2C19 [PMID 9714305, 27156127]; ESR1 [PMID 16061840, 27156127]; ESRRA [PMID 20351196, 27156127]; FGF8 [PMID 27156127]; FGF9 [PMID 22798350, 27156127]; FSHB [PMID 8263139, 17028438, 18535249, 19081562, 19501113, 22067323 and 12 more]; GDF9 [PMID 22366471, 27156127]; HSD17B1 [PMID 16054388, 18855374, 27156127]; HSD17B12 [PMID 16166196, 17280614, 17641292, 27156127]; HSD17B2 [PMID 16054388, 27156127]; HSD17B4 [PMID 16054388, 27156127]; HSD17B7 [PMID 16054388, 27156127]; IGF1 [PMID 17656051, 19081562, 21239528, 21315524, 22798350, 23152920 and 2 more]; IGF2 [PMID 24055520, 27156127].
CBX3 has its state changed by LHB [PMID 8263139, 19394185, 23433069, 27156127]; NAMPT [PMID 23315983, 27156127]; OGA; PRL [PMID 2943108, 12650681, 27156127]; SULT1E1 [PMID 27156127]; TGFB1 [PMID 18635743, 27156127]; TNF [PMID 16030167, 27156127].
CBX3 is affected by (-)-demecolcine [PMID 23649840]; 17beta-estradiol [PMID 27156127]; 4,4'-sulfonyldiphenol [PMID 31601247, 34186270]; 9-cis-retinoic acid [PMID 15982314]; Bisphenol B [PMID 34186270]; CGP 52608 [PMID 28238834]; FR900359 [PMID 37730182]; Gold [PMID 25523186]; N(alpha)-methyl-L-tryptophan [PMID 31054353]; Nicotine [PMID 16949557]; Vincristine [PMID 23649840]; aflatoxin B1 [PMID 27153756]; all-trans-4-oxoretinoic acid [PMID 15982314]; all-trans-retinoic acid [PMID 15498508, 15982314, 16569592]; aristolochic acid A [PMID 33212167]; benzo[a]pyrene diol epoxide I [PMID 20018196]; bisphenol A [PMID 30903817]; bortezomib [PMID 20977926]; cobalt dichloride [PMID 19320972]; copper(II) sulfate [PMID 18579281, 19549813]; cyclosporin A [PMID 25562108]; diazinon [PMID 22964155]; dicrotophos [PMID 28302478]; doxorubicin [PMID 29803840]; enzyme inhibitor [PMID 23301498].
CBX3 is affected by ethyl methanesulfonate [PMID 23649840]; formaldehyde [PMID 23649840]; hexadecanoic acid [PMID 28073184]; hydrogen peroxide [PMID 21179406]; isotretinoin [PMID 15982314]; ivermectin [PMID 32959892]; methyl methanesulfonate [PMID 23649840]; ozone [PMID 35430440]; pinosylvin [PMID 23333577]; quinoline [PMID 18645022]; raloxifene hydrochloride [PMID 19429434]; ribonucleotide; tamibarotene [PMID 15498508]; tamoxifen [PMID 19429434]; thimerosal [PMID 27188386]; valproic acid [PMID 23179753, 25979313, 27188386, 29154799]; vorinostat [PMID 20543569, 27188386].
CBX3 is in a complex with ESR1; RORA.